RHEA:19993: peptide-methionine (S)-S-oxide reductase (part 1 of 2)

Enzyme classification: EC 1.8.4.11, peptide-methionine (S)-S-oxide reductase; EC 1.8.4.13, L-methionine (S)-S-oxide reductase
Equation: [thioredoxin]-disulfide + L-methionine + H2O = L-methionine (S)-S-oxide + [thioredoxin]-dithiol
Left side:
- [thioredoxin]-disulfide: GENERIC:10700; reactive part L-cystine residue (CHEBI:50058, position n/n+3)
- L-methionine [L-methionine zwitterion]: CHEBI:57844; formula C5H11NO2S, charge 0; SMILES CSCC[C@H]([NH3+])C(=O)[O-]
- H2O [water]: CHEBI:15377; formula H2O, charge 0; SMILES O
Right side:
- L-methionine (S)-S-oxide [L-methionine (S)-S-oxide zwitterion]: CHEBI:58772; formula C5H11NO3S, charge 0; SMILES C[S@](=O)CC[C@H]([NH3+])C(=O)[O-]
- [thioredoxin]-dithiol: GENERIC:10698; reactive part L-cysteine residue (CHEBI:29950, position n); reactive part L-cysteine residue (CHEBI:29950, position n+3)
Reaction SMILES (left to right): *N[C@@H](CSSC[C@H](N*)C(*)=O)C(*)=O.CSCC[C@H]([NH3+])C(=O)[O-].[H]O[H]>>C[S@](=O)CC[C@H]([NH3+])C(=O)[O-].*N[C@@H](CS)C(*)=O.*N[C@@H](CS)C(*)=O
Status: approved, chemically balanced.
Gene Ontology function: GO:0033744 L-methionine (S)-S-oxide reductase activity
Cross-references: EcoCyc 1.8.4.13-RXN; MetaCyc 1.8.4.13-RXN; KEGG R07606

Enzymes curated in Swiss-Prot (328 proteins, 298 organisms):
- Arabidopsis thaliana (Mouse-ear cress): MSR4, Peptide methionine sulfoxide reductase A4, chloroplastic (P54150); MSRA1, Peptide methionine sulfoxide reductase A1 (Q9FKF7); MSRA3, Peptide methionine sulfoxide reductase A3 (Q9LY14; physiological direction right-to-left; experimental; PMID:10806242); MRSA2, Peptide methionine sulfoxide reductase A2 (Q9LY15; physiological direction right-to-left; curator inference; PMID:15031406); MSRA5, Peptide methionine sulfoxide reductase A5 (Q9SL43)
- Bos taurus (Bovine): MSRA, Mitochondrial peptide methionine sulfoxide reductase (P54149; experimental; PMID:8700890)
- Drosophila melanogaster (Fruit fly): MsrA, Peptide methionine sulfoxide reductase (P08761; physiological direction right-to-left; experimental; PMID:12145281, PMID:30529269)
- Escherichia coli (strain K12): msrA, Peptide methionine sulfoxide reductase MsrA (P0A744; experimental; PMID:10964927); bisC, Biotin sulfoxide reductase (P20099; experimental; PMID:15601707)
- Homo sapiens (Human): MSRA, Mitochondrial peptide methionine sulfoxide reductase (Q9UJ68; experimental; PMID:10452521, PMID:12039877)
- Mus musculus (Mouse): Msra, Mitochondrial peptide methionine sulfoxide reductase (Q9D6Y7; experimental; PMID:21079812)
- Oryza sativa subsp. japonica (Rice): MSRA4, Peptide methionine sulfoxide reductase A4, chloroplastic (Q336R9; experimental; PMID:19415325); MSRA5, Peptide methionine sulfoxide reductase A5 (Q5VPG8); MSRA2-2, Peptide methionine sulfoxide reductase A2-2 (Q7XUP6); MSRA2-1, Peptide methionine sulfoxide reductase A2-1 (Q7XUP7)
- Rattus norvegicus (Rat): Msra, Mitochondrial peptide methionine sulfoxide reductase (Q923M1; experimental; PMID:12693988)
- Staphylococcus aureus (strain Mu50 / ATCC 700699): msrA1, Peptide methionine sulfoxide reductase MsrA 1 (P0A081; experimental; PMID:11779133); msrA2, Peptide methionine sulfoxide reductase MsrA 2 (P65445)
- Staphylococcus aureus (strain N315): msrA1, Peptide methionine sulfoxide reductase MsrA 1 (P0A082; experimental; PMID:11779133); msrA2, Peptide methionine sulfoxide reductase MsrA 2 (P65446)
- Streptococcus pneumoniae (strain ATCC BAA-255 / R6): msrAB1, Peptide methionine sulfoxide reductase MsrA/MsrB 1 (P0A3R0; experimental; PMID:8755589); msrAB2, Peptide methionine sulfoxide reductase MsrA/MsrB 2 (P65444)
- Acidobacterium capsulatum (strain ATCC 51196 / DSM 11244 / BCRC 80197 / JCM 7670 / NBRC 15755 / NCIMB 13165 / 161): msrA, Peptide methionine sulfoxide reductase MsrA (C1F1B8; by sequence model)
- Acinetobacter baumannii (strain AB0057): msrA, Peptide methionine sulfoxide reductase MsrA (B7I4T7; by sequence model)
- Acinetobacter baumannii (strain AB307-0294): msrA, Peptide methionine sulfoxide reductase MsrA (B7H0P7; by sequence model)
- Acinetobacter baumannii (strain ACICU): msrA, Peptide methionine sulfoxide reductase MsrA (B2I399; by sequence model)
- Acinetobacter baumannii (strain ATCC 17978 / DSM 105126 / CIP 53.77 / LMG 1025 / NCDC KC755 / 5377): msrA, Peptide methionine sulfoxide reductase MsrA (A3M1W6; by sequence model)
- Acinetobacter baumannii (strain AYE): msrA, Peptide methionine sulfoxide reductase MsrA (B0V4P7; by sequence model)
- Acinetobacter baumannii (strain SDF): msrA, Peptide methionine sulfoxide reductase MsrA (B0VL72; by sequence model)
- Aggregatibacter actinomycetemcomitans (Actinobacillus actinomycetemcomitans) (Haemophilus actinomycetemcomitans): msrAB, Peptide methionine sulfoxide reductase MsrA/MsrB (Q9AL99)
- Agrobacterium fabrum (strain C58 / ATCC 33970) (Agrobacterium tumefaciens (strain C58)): msrA, Peptide methionine sulfoxide reductase MsrA (Q7D255; by sequence model)
- Alkaliphilus metalliredigens (strain QYMF): msrA, Peptide methionine sulfoxide reductase MsrA (A6TUE9; by sequence model)
- Arthrobacter sp. (strain FB24): msrA, Peptide methionine sulfoxide reductase MsrA (A0JXQ4; by sequence model)
- Azorhizobium caulinodans (strain ATCC 43989 / DSM 5975 / JCM 20966 / LMG 6465 / NBRC 14845 / NCIMB 13405 / ORS 571): msrA, Peptide methionine sulfoxide reductase MsrA (A8IPQ8; by sequence model)
- Azotobacter vinelandii (strain DJ / ATCC BAA-1303): msrA, Peptide methionine sulfoxide reductase MsrA (C1DGW5; by sequence model)
- Bacillus licheniformis (strain ATCC 14580 / DSM 13 / JCM 2505 / CCUG 7422 / NBRC 12200 / NCIMB 9375 / NCTC 10341 / NRRL NRS-1264 / Gibson 46): msrA, Peptide methionine sulfoxide reductase MsrA (Q65ID1; by sequence model)
- Bacillus pumilus (strain SAFR-032): msrA, Peptide methionine sulfoxide reductase MsrA (A8FEA4; by sequence model)
- Bacillus subtilis (strain 168): msrA, Peptide methionine sulfoxide reductase MsrA (P54154)
- Bacillus velezensis (strain DSM 23117 / BGSC 10A6 / LMG 26770 / FZB42) (Bacillus amyloliquefaciens subsp. plantarum): msrA, Peptide methionine sulfoxide reductase MsrA (A7Z5S2; by sequence model)
- Brassica napus (Rape): PMSR, Peptide methionine sulfoxide reductase (P54151)
- Brucella abortus (strain 2308): msrA, Peptide methionine sulfoxide reductase MsrA (Q2YJM1; by sequence model)
- Brucella abortus (strain S19): msrA, Peptide methionine sulfoxide reductase MsrA (B2SC53; by sequence model)
- Brucella abortus biovar 1 (strain 9-941): msrA, Peptide methionine sulfoxide reductase MsrA (Q576P8; by sequence model)
- Brucella anthropi (Ochrobactrum anthropi): msrA, Peptide methionine sulfoxide reductase MsrA (Q93S39; by sequence model)
- Brucella anthropi (strain ATCC 49188 / DSM 6882 / CCUG 24695 / JCM 21032 / LMG 3331 / NBRC 15819 / NCTC 12168 / Alc 37) (Ochrobactrum anthropi): msrA, Peptide methionine sulfoxide reductase MsrA (A6WYH5; by sequence model)
- Brucella canis (strain ATCC 23365 / NCTC 10854 / RM-666): msrA, Peptide methionine sulfoxide reductase MsrA (A9MCZ5; by sequence model)
- Brucella melitensis biotype 1 (strain ATCC 23456 / CCUG 17765 / NCTC 10094 / 16M): msrA, Peptide methionine sulfoxide reductase MsrA (Q8YDE7; by sequence model)
- Brucella melitensis biotype 2 (strain ATCC 23457): msrA, Peptide methionine sulfoxide reductase MsrA (C0RMK6; by sequence model)
- Brucella ovis (strain ATCC 25840 / 63/290 / NCTC 10512): msrA, Peptide methionine sulfoxide reductase MsrA (A5VVX1; by sequence model)
- Brucella suis (strain ATCC 23445 / NCTC 10510): msrA, Peptide methionine sulfoxide reductase MsrA (A9WW77; by sequence model)
- Brucella suis biovar 1 (strain 1330): msrA, Peptide methionine sulfoxide reductase MsrA (Q8FUZ0; by sequence model)
- Campylobacter fetus: msrAB, Peptide methionine sulfoxide reductase MsrA/MsrB (Q93KF3)
- Campylobacter jejuni (strain RM1221): msrA, Peptide methionine sulfoxide reductase MsrA (Q5HVD4; by sequence model)
- Campylobacter jejuni subsp. doylei (strain ATCC BAA-1458 / RM4099 / 269.97): msrA, Peptide methionine sulfoxide reductase MsrA (A7H4H5; by sequence model)
- Campylobacter jejuni subsp. jejuni serotype O:2 (strain ATCC 700819 / NCTC 11168): mrsA, Peptide methionine sulfoxide reductase MsrA (Q9PHN0; by sequence model)
- Campylobacter jejuni subsp. jejuni serotype O:23/36 (strain 81-176): msrA, Peptide methionine sulfoxide reductase MsrA (A1VYZ7; by sequence model)
- Campylobacter jejuni subsp. jejuni serotype O:6 (strain 81116 / NCTC 11828): msrA, Peptide methionine sulfoxide reductase MsrA (A8FL58; by sequence model)
- Caulobacter vibrioides (strain ATCC 19089 / CIP 103742 / CB 15) (Caulobacter crescentus): msrA2, Peptide methionine sulfoxide reductase MsrA 2 (Q9A9E9); msrA1, Peptide methionine sulfoxide reductase MsrA 1 (Q9A9I6)
- Chromobacterium violaceum (strain ATCC 12472 / DSM 30191 / JCM 1249 / CCUG 213 / NBRC 12614 / NCIMB 9131 / NCTC 9757 / MK): msrA, Peptide methionine sulfoxide reductase MsrA (Q7NVL7; by sequence model)
- Clavibacter michiganensis subsp. michiganensis (strain NCPPB 382): msrA, Peptide methionine sulfoxide reductase MsrA (A5CQY7; by sequence model)
- Clavibacter sepedonicus (Clavibacter michiganensis subsp. sepedonicus): msrA, Peptide methionine sulfoxide reductase MsrA (B0RBB1; by sequence model)
- Clostridium acetobutylicum (strain ATCC 824 / DSM 792 / JCM 1419 / IAM 19013 / LMG 5710 / NBRC 13948 / NRRL B-527 / VKM B-1787 / 2291 / W): msrA, Peptide methionine sulfoxide reductase MsrA (Q97MV3; by sequence model)
- Clostridium botulinum (strain 657 / Type Ba4): msrA, Peptide methionine sulfoxide reductase MsrA (C3KXI0; by sequence model)
- Clostridium botulinum (strain ATCC 19397 / Type A): msrA, Peptide methionine sulfoxide reductase MsrA (A7FUX9; by sequence model)
- Clostridium botulinum (strain Hall / ATCC 3502 / NCTC 13319 / Type A): msrA, Peptide methionine sulfoxide reductase MsrA (A5I348; by sequence model)
- Clostridium botulinum (strain Kyoto / Type A2): msrA, Peptide methionine sulfoxide reductase MsrA (C1FPF1; by sequence model)
- Clostridium botulinum (strain Langeland / NCTC 10281 / Type F): msrA, Peptide methionine sulfoxide reductase MsrA (A7GEN6; by sequence model)
- Clostridium botulinum (strain Loch Maree / Type A3): msrA, Peptide methionine sulfoxide reductase MsrA (B1KU02; by sequence model)
- Clostridium botulinum (strain Okra / Type B1): msrA, Peptide methionine sulfoxide reductase MsrA (B1IMT7; by sequence model)
- Clostridium perfringens (strain 13 / Type A): msrA, Peptide methionine sulfoxide reductase MsrA (Q8XH97; by sequence model)
- Clostridium perfringens (strain ATCC 13124 / DSM 756 / JCM 1290 / NCIMB 6125 / NCTC 8237 / Type A): msrA, Peptide methionine sulfoxide reductase MsrA (Q0TM63; by sequence model)
- Clostridium perfringens (strain SM101 / Type A): msrA, Peptide methionine sulfoxide reductase MsrA (Q0SPW9; by sequence model)
- Clostridium tetani (strain Massachusetts / E88): msrA, Peptide methionine sulfoxide reductase MsrA (Q899M3; by sequence model)
- Corynebacterium diphtheriae (strain ATCC 700971 / NCTC 13129 / Biotype gravis): msrA, Peptide methionine sulfoxide reductase MsrA (Q6NEL2; by sequence model)
- Corynebacterium efficiens (strain DSM 44549 / YS-314 / AJ 12310 / JCM 11189 / NBRC 100395): msrA, Peptide methionine sulfoxide reductase MsrA (Q8FLU6; by sequence model)
- Corynebacterium glutamicum (strain ATCC 13032 / DSM 20300 / JCM 1318 / BCRC 11384 / CCUG 27702 / LMG 3730 / NBRC 12168 / NCIMB 10025 / NRRL B-2784 / 534): msrA, Peptide methionine sulfoxide reductase MsrA (Q8NLL5; by sequence model)
- Corynebacterium glutamicum (strain R): msrA, Peptide methionine sulfoxide reductase MsrA (A4QHY3; by sequence model)
- Corynebacterium kroppenstedtii (strain DSM 44385 / JCM 11950 / CIP 105744 / CCUG 35717): msrA, Peptide methionine sulfoxide reductase MsrA (C4LG69; by sequence model)
- Corynebacterium melassecola: msrA, Peptide methionine sulfoxide reductase MsrA (Q9APY4; by sequence model)
- Cronobacter sakazakii (strain ATCC BAA-894) (Enterobacter sakazakii): msrA, Peptide methionine sulfoxide reductase MsrA (A7MM56; by sequence model)
- Deinococcus radiodurans (strain ATCC 13939 / DSM 20539 / JCM 16871 / CCUG 27074 / LMG 4051 / NBRC 15346 / NCIMB 9279 / VKM B-1422 / R1): msrA, Peptide methionine sulfoxide reductase MsrA (Q9RTB6)
- Dickeya dadantii (strain 3937) (Erwinia chrysanthemi (strain 3937)): msrA, Peptide methionine sulfoxide reductase MsrA (Q9ZEQ8)
- Dictyostelium discoideum (Social amoeba): msrA, Peptide methionine sulfoxide reductase (Q551H3)
- Ectopseudomonas mendocina (strain ymp) (Pseudomonas mendocina): msrA, Peptide methionine sulfoxide reductase MsrA (A4XPS6; by sequence model)
- Enterobacter sp. (strain 638): msrA, Peptide methionine sulfoxide reductase MsrA (A4W5V5; by sequence model)
- Enterococcus faecalis (Streptococcus faecalis): msrAB, Peptide methionine sulfoxide reductase msrA/msrB (P86890; by similarity)
- Erwinia tasmaniensis (strain DSM 17950 / CFBP 7177 / CIP 109463 / NCPPB 4357 / Et1/99): msrA, Peptide methionine sulfoxide reductase MsrA (B2VHZ5; by sequence model)
- Escherichia coli (strain 55989 / EAEC): msrA, Peptide methionine sulfoxide reductase MsrA (B7LCT1; by sequence model)
- Escherichia coli (strain ATCC 8739 / DSM 1576 / NBRC 3972 / NCIMB 8545 / WDCM 00012 / Crooks): msrA, Peptide methionine sulfoxide reductase MsrA (B1ISY2; by sequence model)
- Escherichia coli (strain K12 / DH10B): msrA, Peptide methionine sulfoxide reductase MsrA (B1XDW8; by sequence model)
- Escherichia coli (strain K12 / MC4100 / BW2952): msrA, Peptide methionine sulfoxide reductase MsrA (C4ZR95; by sequence model)
- Escherichia coli (strain SE11): msrA, Peptide methionine sulfoxide reductase MsrA (B6I2D2; by sequence model)
- Escherichia coli (strain SMS-3-5 / SECEC): msrA, Peptide methionine sulfoxide reductase MsrA (B1LRA3; by sequence model)
- Escherichia coli O127:H6 (strain E2348/69 / EPEC): msrA, Peptide methionine sulfoxide reductase MsrA (B7UQN3; by sequence model)
- Escherichia coli O139:H28 (strain E24377A / ETEC): msrA, Peptide methionine sulfoxide reductase MsrA (A7ZV98; by sequence model)
- Escherichia coli O157:H7: msrA, Peptide methionine sulfoxide reductase MsrA (Q8XCG3)
- Escherichia coli O157:H7 (strain EC4115 / EHEC): msrA, Peptide methionine sulfoxide reductase MsrA (B5Z3H5; by sequence model)
- Escherichia coli O17:K52:H18 (strain UMN026 / ExPEC): msrA, Peptide methionine sulfoxide reductase MsrA (B7NGF6; by sequence model)
- Escherichia coli O45:K1 (strain S88 / ExPEC): msrA, Peptide methionine sulfoxide reductase MsrA (B7MLN1; by sequence model)
- Escherichia coli O6:H1 (strain CFT073 / ATCC 700928 / UPEC): msrA, Peptide methionine sulfoxide reductase MsrA (Q8FAG4)
- Escherichia coli O6:K15:H31 (strain 536 / UPEC): msrA, Peptide methionine sulfoxide reductase MsrA (Q0T9G6; by sequence model)
- Escherichia coli O7:K1 (strain IAI39 / ExPEC): msrA, Peptide methionine sulfoxide reductase MsrA (B7NUD2; by sequence model)
- Escherichia coli O8 (strain IAI1): msrA, Peptide methionine sulfoxide reductase MsrA (B7M9I1; by sequence model)
- Escherichia coli O81 (strain ED1a): msrA, Peptide methionine sulfoxide reductase MsrA (B7MTA1; by sequence model)
- Escherichia coli O9:H4 (strain HS): msrA, Peptide methionine sulfoxide reductase MsrA (A8A7X5; by sequence model)
- Escherichia fergusonii (strain ATCC 35469 / DSM 13698 / CCUG 18766 / IAM 14443 / JCM 21226 / LMG 7866 / NBRC 102419 / NCTC 12128 / CDC 0568-73): msrA, Peptide methionine sulfoxide reductase MsrA (B7LMP0; by sequence model)
- Fragaria ananassa (Strawberry) (Fragaria chiloensis x Fragaria virginiana): Peptide methionine sulfoxide reductase (P54152)
- Geobacter metallireducens (strain ATCC 53774 / DSM 7210 / GS-15): msrA, Peptide methionine sulfoxide reductase MsrA (Q39Z11; by sequence model)
- Geobacter sulfurreducens (strain ATCC 51573 / DSM 12127 / PCA): msrA, Peptide methionine sulfoxide reductase MsrA (Q747V4; by sequence model)
- Granulibacter bethesdensis (strain ATCC BAA-1260 / CGDNIH1): msrA, Peptide methionine sulfoxide reductase MsrA (Q0BPD5; by sequence model)
- Haemophilus influenzae (strain ATCC 51907 / DSM 11121 / KW20 / Rd): msrAB, Peptide methionine sulfoxide reductase MsrA/MsrB (P45213)
- Halalkalibacterium halodurans (strain ATCC BAA-125 / DSM 18197 / FERM 7344 / JCM 9153 / C-125) (Bacillus halodurans): msrA, Peptide methionine sulfoxide reductase MsrA (Q9KAN8; by sequence model)
- Halobacterium salinarum (strain ATCC 29341 / DSM 671 / R1): msrA, Peptide methionine sulfoxide reductase MsrA (B0R518; by sequence model)
- Halobacterium salinarum (strain ATCC 700922 / JCM 11081 / NRC-1) (Halobacterium halobium): msrA, Peptide methionine sulfoxide reductase MsrA (Q9HQG0; by sequence model)
- Haloquadratum walsbyi (strain DSM 16790 / HBSQ001): msrA, Peptide methionine sulfoxide reductase MsrA (Q18J40; by sequence model)
- Helicobacter hepaticus (strain ATCC 51449 / 3B1): msrA, Peptide methionine sulfoxide reductase MsrA (Q7VI69; by sequence model)
- Helicobacter pylori (strain ATCC 700392 / 26695) (Campylobacter pylori): msrAB, Peptide methionine sulfoxide reductase MsrA/MsrB (O25011)
- Helicobacter pylori (strain J99 / ATCC 700824) (Campylobacter pylori J99): msrAB, Peptide methionine sulfoxide reductase MsrA/MsrB (Q9ZMK8)
- Klebsiella variicola (strain 342) (Klebsiella pneumoniae): msrA, Peptide methionine sulfoxide reductase MsrA (B5Y2Y3; by sequence model)
- Lachnoclostridium phytofermentans (strain ATCC 700394 / DSM 18823 / ISDg) (Clostridium phytofermentans): msrA, Peptide methionine sulfoxide reductase MsrA (A9KPX7; by sequence model)
- Lactococcus lactis subsp. lactis (strain IL1403) (Streptococcus lactis): msrA2, Peptide methionine sulfoxide reductase MsrA 2 (Q9CE42); msrA1, Peptide methionine sulfoxide reductase MsrA 1 (Q9CFC8)
- Lactuca sativa (Garden lettuce): Peptide methionine sulfoxide reductase (Q9SEC2)
- Latilactobacillus sakei subsp. sakei (strain 23K) (Lactobacillus sakei subsp. sakei): msrA, Peptide methionine sulfoxide reductase MsrA (Q38XB4; by sequence model)
- Leifsonia xyli subsp. xyli (strain CTCB07): msrA, Peptide methionine sulfoxide reductase MsrA (Q6AG94; by sequence model)
- Leptospira borgpetersenii serovar Hardjo-bovis (strain JB197): msrA, Peptide methionine sulfoxide reductase MsrA (Q04PP8; by sequence model)
- Leptospira borgpetersenii serovar Hardjo-bovis (strain L550): msrA, Peptide methionine sulfoxide reductase MsrA (Q055M2; by sequence model)
- Leuconostoc mesenteroides subsp. mesenteroides (strain ATCC 8293 / DSM 20343 / BCRC 11652 / CCM 1803 / JCM 6124 / NCDO 523 / NBRC 100496 / NCIMB 8023 / NCTC 12954 / NRRL B-1118 / 37Y): msrA, Peptide methionine sulfoxide reductase MsrA (Q03W54; by sequence model)
- Ligilactobacillus salivarius (strain UCC118) (Lactobacillus salivarius): msrA, Peptide methionine sulfoxide reductase MsrA (Q1WU33; by sequence model)
- Limosilactobacillus reuteri (strain DSM 20016) (Lactobacillus reuteri): msrA, Peptide methionine sulfoxide reductase MsrA (A5VKT1; by sequence model)
- Listeria innocua serovar 6a (strain ATCC BAA-680 / CLIP 11262): msrA, Peptide methionine sulfoxide reductase MsrA (Q92AE8; by sequence model)
- Listeria monocytogenes serotype 4a (strain HCC23): msrA, Peptide methionine sulfoxide reductase MsrA (B8DDP2; by sequence model)
- Listeria monocytogenes serotype 4b (strain CLIP80459): msrA, Peptide methionine sulfoxide reductase MsrA (C1KWF9; by sequence model)
- Listeria monocytogenes serotype 4b (strain F2365): msrA, Peptide methionine sulfoxide reductase MsrA (Q71YF6; by sequence model)
- Listeria monocytogenes serovar 1/2a (strain ATCC BAA-679 / EGD-e): msrA, Peptide methionine sulfoxide reductase MsrA (Q8Y640; by sequence model)
- Listeria welshimeri serovar 6b (strain ATCC 35897 / DSM 20650 / CCUG 15529 / CIP 8149 / NCTC 11857 / SLCC 5334 / V8): msrA, Peptide methionine sulfoxide reductase MsrA (A0AJW5; by sequence model)
- Malacoplasma penetrans (strain HF-2) (Mycoplasma penetrans): msrA, Peptide methionine sulfoxide reductase MsrA (Q8EVK2; by sequence model)
- Maricaulis maris (strain MCS10) (Caulobacter maris): msrA, Peptide methionine sulfoxide reductase MsrA (Q0ATD8; by sequence model)
- Mesorhizobium japonicum (strain LMG 29417 / CECT 9101 / MAFF 303099) (Mesorhizobium loti (strain MAFF 303099)): msrA2, Peptide methionine sulfoxide reductase MsrA 2 (Q98DV6); msrA1, Peptide methionine sulfoxide reductase MsrA 1 (Q98JV5)
- Metamycoplasma arthritidis (strain 158L3-1) (Mycoplasma arthritidis): msrA, Peptide methionine sulfoxide reductase MsrA (B3PND9; by sequence model)
- Methanococcoides burtonii (strain DSM 6242 / NBRC 107633 / OCM 468 / ACE-M): msrA, Peptide methionine sulfoxide reductase MsrA (Q12TP4; by sequence model)
- Methanococcus maripaludis (strain C5 / ATCC BAA-1333): msrA, Peptide methionine sulfoxide reductase MsrA (A4FYX5; by sequence model)
- Methanococcus maripaludis (strain C6 / ATCC BAA-1332): msrA, Peptide methionine sulfoxide reductase MsrA (A9AB97; by sequence model)
- Methanococcus maripaludis (strain C7 / ATCC BAA-1331): msrA, Peptide methionine sulfoxide reductase MsrA (A6VFD6; by sequence model)
- Methanococcus maripaludis (strain DSM 14266 / JCM 13030 / NBRC 101832 / S2 / LL): msrA, Peptide methionine sulfoxide reductase MsrA (Q6LYY1; by sequence model)
- Methanoculleus marisnigri (strain ATCC 35101 / DSM 1498 / JR1): msrA, Peptide methionine sulfoxide reductase MsrA (A3CUG3; by sequence model)
- Methanosarcina acetivorans (strain ATCC 35395 / DSM 2834 / JCM 12185 / C2A): msrA, Peptide methionine sulfoxide reductase MsrA (Q8TQV6; by sequence model)
- Methanosarcina mazei (strain ATCC BAA-159 / DSM 3647 / Goe1 / Go1 / JCM 11833 / OCM 88) (Methanosarcina frisia): msrA, Peptide methionine sulfoxide reductase MsrA (Q8PUD6; by sequence model)
- Methanospirillum hungatei JF-1 (strain ATCC 27890 / DSM 864 / NBRC 100397 / JF-1): msrA, Peptide methionine sulfoxide reductase MsrA (Q2FQ35; by sequence model)
- Methanothermobacter thermautotrophicus (strain ATCC 29096 / DSM 1053 / JCM 10044 / NBRC 100330 / Delta H) (Methanobacterium thermoautotrophicum): msrA, Peptide methionine sulfoxide reductase MsrA (O26635)
- Methylobacterium nodulans (strain LMG 21967 / CNCM I-2342 / ORS 2060): msrA, Peptide methionine sulfoxide reductase MsrA (B8IJD1; by sequence model)
- Methylobacterium sp. (strain 4-46): msrA, Peptide methionine sulfoxide reductase MsrA (B0UCG5; by sequence model)
- Methylococcus capsulatus (strain ATCC 33009 / NCIMB 11132 / Bath): msrA, Peptide methionine sulfoxide reductase MsrA (Q602T2; by sequence model)
- Mycobacterium bovis (strain ATCC BAA-935 / AF2122/97): msrA, Peptide methionine sulfoxide reductase MsrA (P0A5L1; by sequence model)
- Mycobacterium bovis (strain BCG / Pasteur 1173P2): msrA, Peptide methionine sulfoxide reductase MsrA (A1KEV7; by sequence model)
- Mycobacterium bovis (strain BCG / Tokyo 172 / ATCC 35737 / TMC 1019): msrA, Peptide methionine sulfoxide reductase MsrA (C1AJG2; by sequence model)
- Mycobacterium leprae (strain Br4923): msrA, Peptide methionine sulfoxide reductase MsrA (B8ZTJ5; by sequence model)
- Mycobacterium leprae (strain TN): msrA, Peptide methionine sulfoxide reductase MsrA (Q9CCZ3; by sequence model)
- Mycobacterium marinum (strain ATCC BAA-535 / M): msrA, Peptide methionine sulfoxide reductase MsrA (B2HLR5; by sequence model)
